11-deoxy-16-phenoxy-17,18,19,20-tetranorprostaglandin E1
Sus scrofa, Comparative Toxicogenomics Database, MeSH C032405

11-deoxy-16-phenoxy-17,18,19,20-tetranorprostaglandin E1 results in increased expression of mRNA:
- NOS3 (PMID 10525081)

Interactions in context:
- 11-deoxy-16-phenoxy-17,18,19,20-tetranorprostaglandin E1 inhibits the reaction [Ibuprofen results in decreased expression of NOS3 mRNA] (PMID 10525081)
